tocopheryloxybutyric acid
Mus musculus, Comparative Toxicogenomics Database, MeSH C113106

Interactions in context:
- tocopheryloxybutyric acid inhibits the reaction [Urethane promotes the reaction [RAF1 protein binds to HRAS protein]] (PMID 11062179)
- tocopheryloxybutyric acid inhibits the reaction [Urethane results in increased phosphorylation of and results in increased activity of MAP3K1 protein] (PMID 11062179)
- tocopheryloxybutyric acid inhibits the reaction [Urethane results in increased phosphorylation of and results in increased activity of MAPK1 protein] (PMID 11062179)
- tocopheryloxybutyric acid inhibits the reaction [Urethane results in increased phosphorylation of and results in increased activity of MAPK3 protein] (PMID 11062179)
- tocopheryloxybutyric acid inhibits the reaction [4-(N-methyl-N-nitrosamino)-1-(3-pyridyl)-1-butanone results in increased activity of ODC1 protein] (PMID 11301052)
- tocopheryloxybutyric acid inhibits the reaction [4-(N-methyl-N-nitrosamino)-1-(3-pyridyl)-1-butanone results in increased expression of ODC1 mRNA] (PMID 11301052)
- tocopheryloxybutyric acid inhibits the reaction [Urethane results in increased activity of ODC1 protein] (PMID 11062179)
- tocopheryloxybutyric acid inhibits the reaction [Urethane results in increased expression of PCNA protein] (PMID 11062179)

Effects on cell and tissue processes:
- tocopheryloxybutyric acid inhibits the reaction [4-(N-methyl-N-nitrosamino)-1-(3-pyridyl)-1-butanone results in increased cell population proliferation], in Lung (PMID 11301052)
- tocopheryloxybutyric acid inhibits the reaction [Urethane results in increased cell population proliferation], in Lung (PMID 11062179)
